Drug: Lirilumab (USAN/INN)
KEGG drug D10444

## Properties
  Formula: C6452H9918N1698O2030S46
  Exact mass: 145137.2203
  Mol weight: 145227.01
  Type: Peptide Monoclonal antibody
  Sequence: (Heavy chain) QVQLVQSGAE VKKPGSSVKV SCKASGGTFS FYAISWVRQA PGQGLEWMGG FIPIFGAANY AQKFQGRVTI TADESTSTAY MELSSLRSDD TAVYYCARIP SGSYYYDYDM DVWGQGTTVT VSSASTKGPS VFPLAPCSRS TSESTAALGC LVKDYFPEPV TVSWNSGALT SGVHTFPAVL QSSGLYSLSS VVTVPSSSLG TKTYTCNVDH KPSNTKVDKR VESKYGPPCP PCPAPEFLGG PSVFLFPPKP KDTLMISRTP EVTCVVVDVS QEDPEVQFNW YVDGVEVHNA KTKPREEQFN STYRVVSVLT VLHQDWLNGK EYKCKVSNKG LPSSIEKTIS KAKGQPREPQ VYTLPPSQEE MTKNQVSLTC LVKGFYPSDI AVEWESNGQP ENNYKTTPPV LDSDGSFFLY SRLTVDKSRW QEGNVFSCSV MHEALHNHYT QKSLSLSLG (Light chain) EIVLTQSPVT LSLSPGERAT LSCRASQSVS SYLAWYQQKP GQAPRLLIYD ASNRATGIPA RFSGSGSGTD FTLTISSLEP EDFAVYYCQQ RSNWMYTFGQ GTKLEIKRTV AAPSVFIFPP SDEQLKSGTA SVVCLLNNFY PREAKVQWKV DNALQSGNSQ ESVTEQDSKD STYSLSSTLT LSKADYEKHK VYACEVTHQG LSSPVTKSFN RGEC (Disulfide bridge: H22-H96, H137-L214, H150-H206, H229-H'229, H232-H'232, H264-H324, H370-H428, H'22-H'96, H'137-L'214, H'150-H'206, H'264-H'324, H'370-H'428, L23-L88, L134-L194, L'23-L'88, L'134-L'194; Modified residue: H1', H1' Q=pyroglutamic acid; Glycosylation site: H300, H'300)

## Efficacy
  Antineoplastic, Anti-KIR antibody

## Targets
  KIR2DL (CD158)

## Classification
  Target-based classification of drugs > Cell surface molecules and ligands > Other cell surface molecules > CD molecules > KIR2DL (CD158)

## Comment
  Solid and hematological cancers

## Cross-references
  CAS: 1000676-41-4
  PubChem: 172232537
